RHEA:86807: 3,3'-dithiodipropanoate + NADH + H(+) = 2 3-sulfanylpropanoate + NAD(+)

Left side:
- 3,3'-dithiodipropanoate: CHEBI:747354; formula C6H8O4S2, charge -2
- NADH [NADH(2−)]: CHEBI:57945; formula C21H27N7O14P2, charge -2; SMILES NC(=O)C1=CN([C@@H]2O[C@H](COP(=O)([O-])OP(=O)([O-])OC[C@H]3O[C@@H](n4cnc5c(N)ncnc54)[C@H](O)[C@@H]3O)[C@@H](O)[C@H]2O)C=CC1
- H(+) [hydron]: CHEBI:15378; formula H, charge 1; SMILES [H+]
Right side:
- 2 x 3-sulfanylpropanoate [3-mercaptopropionate]: CHEBI:86386; formula C3H5O2S, charge -1; SMILES O=C([O-])CCS
- NAD(+) [NAD(1−)]: CHEBI:57540; formula C21H26N7O14P2, charge -1; SMILES NC(=O)c1ccc[n+]([C@@H]2O[C@H](COP(=O)([O-])OP(=O)([O-])OC[C@H]3O[C@@H](n4cnc5c(N)ncnc54)[C@H](O)[C@@H]3O)[C@@H](O)[C@H]2O)c1
Status: approved, chemically balanced.
Cross-references: MetaCyc RXN-15365

Literature: PMID:20833784
